Organism: Mus musculus
Source: miRTarBase
Content: experimentally tested microRNA to target interactions; genes are those of the organism named

Weak evidence from HITS-CLIP, PMID 21258322 (1):
Gla

microRNA: mmu-miR-5103
